Organisms with evidence: Solanum lycopersicum, Dickeya dadantii 3937, Citrus sinensis, Dickeya chrysanthemi
Source: MetaCyc
The source copy stores no step order; order and directions below are inferred from shared metabolites.

Reaction steps:
1. a methyl-esterified homogalacturonan + H2O => a homogalacturonan + methanol + H+ (EC 3.1.1.11)
   enzyme: pectinesterase [Solanum lycopersicum], encoded by PME1.9 (P14280)
   enzyme: pectin methylesterase [Dickeya dadantii], encoded by pemA (Dda3937_03374)
   enzyme: pectinesterase [Citrus sinensis], encoded by PME4 (Q8GS16)
   enzyme: pectin pectylhydrolase, gene not recorded (protein pectin methylesterase)
2. a homogalacturonan + H2O => a homogalacturonan + α-D-galacturonosyl-(1→4)-α-D-galacturonate (EC 3.2.1.82)
   enzyme: exo-poly-α-D-galacturonosidase [Erwinia chrysanthemi], encoded by pehX (P15922); located in periplasm (sensu Gram-negative Bacteria)
3. α-D-galacturonosyl-(1→4)-α-D-galacturonate => D-galactopyranuronate + 4-deoxy-L-threo-hex-4-enopyranuronate (EC 4.2.2.-)
   enzyme: digalacturonate lyase [Dickeya dadantii], encoded by ogl (Dda3937_03686); activated by Fe2+, Co2+, Mn2+, Ni2+; inhibited by EDTA; located in cytosol

Genes (5): PME1.9, pemA, PME4, pehX, ogl

Pathway name: pectin degradation I

Identifier: PWY-7246
Pathway class: Glycan Degradation; Pectin Degradation
Expected taxonomic range: Fungi; Bacteria
